KRAS (Homo sapiens): relations recorded in NCI Pathway Interaction Database
The pairs below are inferred automatically from reactions and complexes. Any citations are for those, not for the pair itself.

KRAS catalyses a step that follows the step catalysed by PIP5K1A [PMID 1652056, 7982920, 8052307, 8632828, 9029085, 9307042 and 25 more]; PIP5K1B [PMID 1652056, 7982920, 8052307, 8632828, 9029085, 9307042 and 30 more]; PIP5K1C [PMID 1652056, 7982920, 8052307, 8632828, 9029085, 9307042 and 30 more].